Compound: 2,4',6,6'-Tetranitro-2',4-azoxytoluene
KEGG compound C16412

## Properties
* Formula: C14H10N6O9
* Exact mass: 406.0509
* Mol weight: 406.26

## Reactions
* 2 4-Hydroxylamino-2,6-dinitrotoluene + 2 2-Hydroxylamino-4,6-dinitrotoluene + Oxygen <=> 2 2,4',6,6'-Tetranitro-2',4-azoxytoluene + 4 H2O (R08037)

## Pathways
* Nitrotoluene degradation (map00633)

## Cross-references
* CAS: 51856-71-4
* PubChem: 47205710
* ChEBI: 80487
* NIKKAJI: J697.739A
